Compound: Triflumuron
KEGG compound C18615
Also called: Trifluron

Properties:
  Formula: C15H10ClF3N2O3
  Exact mass: 358.0332
  Mol weight: 358.70

Classification:
  Pesticides > Pesticides > Insect growth regulators > Chitin synthesis inhibitors

Cross-references:
  CAS: 64628-44-0
  PubChem: 124489289
  ChEBI: 39388
